# myomesin
KEGG ortholog K24495
Symbol: MYOM

[Pathways]
* Cytoskeleton in muscle cells (map04820)

[Functional classification]
* KEGG Orthology (KO) > Brite Hierarchies > Protein families: signaling and cellular processes > Domain-containing proteins not elsewhere classified
* Domain-containing proteins not elsewhere classified > Fibronectin (FN) domain-containing proteins > Fibronectin type III domain-containing proteins

[Genes in model organisms]
* Homo sapiens (human): MYOM3, MYOM1, MYOM2
* Mus musculus (house mouse): Myom1, Myom2, Myom3
* Rattus norvegicus (rat): Myom2, Myom3, Myom1
* Danio rerio (zebrafish): myom1b, myom2b, myom2a, myom1a, myom3

[References]
* Vinkemeier U et al. The globular head domain of titin extends into the center of the sarcomeric M band. cDNA cloning, epitope mapping and immunoelectron microscopy of two titin-associated proteins. J Cell Sci 106 ( Pt 1):319-30 (1993) PMID:7505783
